MNXR155710: 2,4-dienoyl-CoA reductase (NADPH) (10:3(2E,4Z,7Z))

Reaction: (2E,4Z,7Z)-decatrienoyl-CoA (MNXM1092791) + NADPH (MNXM738702) = (3E,7Z)-decadienoyl-CoA (MNXM1092797) + NADP(+) (MNXM5)
Not balanced or not checked.
Compounds:
- (2E,4Z,7Z)-decatrienoyl-CoA (MNXM1092791; biggM:dc247coa)
- NADPH (MNXM738702; chebi:57783), C21H26N7O17P3, charge -4, SMILES NC(=O)C1=CN([C@@H]2O[C@H](COP(=O)([O-])OP(=O)([O-])OC[C@H]3O[C@@H](N4C=NC5=C4N=CN=C5N)[C@H](OP(=O)([O-])[O-])[C@@H]3O)[C@@H](O)[C@H]2O)C=CC1
- (3E,7Z)-decadienoyl-CoA (MNXM1092797; biggM:dc37coa)
- NADP(+) (MNXM5; chebi:58349), C21H25N7O17P3, charge -3, SMILES NC(=O)C1=CC=C[N+]([C@@H]2O[C@H](COP(=O)([O-])OP(=O)([O-])OC[C@H]3O[C@@H](N4C=NC5=C4N=CN=C5N)[C@H](OP(=O)([O-])[O-])[C@@H]3O)[C@@H](O)[C@H]2O)=C1

The same reaction in each source database:
- BiGG DECOAR103_2E4Z7Z_m (2,4-dienoyl-CoA reductase (NADPH) (10:3(2E,4Z,7Z))): Nicotinamide adenine dinucleotide phosphate + (3E,7Z)-decadienoyl-CoA = H+ + Nicotinamide adenine dinucleotide phosphate - reduced + (2E,4Z,7Z)-decatrienoyl-CoA
- BiGG DECOAR103_2E4Z7Z_x (2,4-dienoyl-CoA reductase (NADPH) (10:3(2E,4Z,7Z))): Nicotinamide adenine dinucleotide phosphate + (3E,7Z)-decadienoyl-CoA = H+ + Nicotinamide adenine dinucleotide phosphate - reduced + (2E,4Z,7Z)-decatrienoyl-CoA
